Vitamin E synthesis and response in plants
Vitamin E synthesis and response in plants. Yue Niu, et al. Front Plant Sci. 2022;13:994058. PMC9515888, F1

Plant tocochromanol biosynthesis pathway and sources of metabolites. Metabolite names were colored for recognizing different tocochromanol synthesis pathways. Abbreviations of metabolites: HPP, 4-hydroxyphenylpyruvate; HGA, homogentisate; Phytyl-P, phytyl-phosphate; PDP, phytyl-diphosphate; THGGPP, tetrahydrogeranylgeranyl pyrophosphate; GGDP, geranylgeranyl pyrophosphate; SPP, solanesyl pyrophosphate; MPBQ, 2-methyl-6-phytyl-1,4-benzoquinol; DMPBQ, 2,3-dimethyl-6-phytyl-1,4-benzoquinol. Abbreviations of enzymes: TAT1, tyrosine aminotransferase 1; TAT2, tyrosine aminotransferase 2; HPPD, 4-hydroxyphenylpyruvate dioxygenase; CLD1, chlorophyll dephytylase 1; PPH, pheophytin pheophorbide hydrolase; VTE, vitamin E biosynthetic enzyme.
